Organism: Homo sapiens

Receptors in cell-cell communication lists:
1. GRIA1 (Glutamate receptor 1): listed by OmniPath ligrecextra; PMID 24155668, 14612154
2. GRIA2 (Glutamate receptor 2): listed by OmniPath ligrecextra; PMID 24155668, 14612154
3. GRIA3 (Glutamate receptor 3): listed by OmniPath ligrecextra; PMID 24155668, 14612154
4. GRIA4 (Glutamate receptor 4): listed by OmniPath ligrecextra; PMID 24155668, 14612154
5. GRIK1 (Glutamate receptor ionotropic, kainate 1): listed by OmniPath ligrecextra; PMID 24155668, 14612154
6. GRIK1+GRIK4: listed by OmniPath ligrecextra; PMID 31776169, 32594024, 24155668
7. GRIK1+GRIK5: listed by OmniPath ligrecextra; PMID 31776169, 32594024, 24155668
8. GRIK2 (Glutamate receptor ionotropic, kainate 2): listed by OmniPath ligrecextra; PMID 24155668, 14612154
9. GRIK2+GRIK4: listed by OmniPath ligrecextra; PMID 31776169, 32594024, 24155668
10. GRIK2+GRIK5: listed by OmniPath ligrecextra; PMID 31776169, 32594024, 24155668
11. GRIK3 (Glutamate receptor ionotropic, kainate 3): listed by OmniPath ligrecextra; PMID 24155668, 14612154
12. GRIK3+GRIK4: listed by OmniPath ligrecextra; PMID 31776169, 32594024, 24155668
13. GRIK3+GRIK5: listed by OmniPath ligrecextra; PMID 31776169, 32594024, 24155668
14. GRIN1+GRIN2A: listed by OmniPath ligrecextra; PMID 31776169, 32594024, 24155668
15. GRIN1+GRIN2B: listed by OmniPath ligrecextra; PMID 31776169, 32594024, 24155668
16. GRIN1+GRIN2C: listed by OmniPath ligrecextra; PMID 31776169, 32594024, 24155668
17. GRIN1+GRIN2D: listed by OmniPath ligrecextra; PMID 31776169, 32594024, 24155668
18. GRM1 (Metabotropic glutamate receptor 1): listed by OmniPath ligrecextra; PMID 24155668, 14612154
19. GRM2 (Metabotropic glutamate receptor 2): listed by OmniPath ligrecextra; PMID 24155668, 14612154
20. GRM3 (Metabotropic glutamate receptor 3): listed by OmniPath ligrecextra; PMID 24155668, 14612154
21. GRM4 (Metabotropic glutamate receptor 4): listed by OmniPath ligrecextra; PMID 24155668, 14612154
22. GRM5 (Metabotropic glutamate receptor 5): listed by OmniPath ligrecextra; PMID 24155668, 14612154
23. GRM6 (Metabotropic glutamate receptor 6): listed by OmniPath ligrecextra; PMID 24155668, 14612154
24. GRM7 (Metabotropic glutamate receptor 7): listed by OmniPath ligrecextra; PMID 24155668, 14612154
25. GRM8 (Metabotropic glutamate receptor 8): listed by OmniPath ligrecextra; PMID 24155668, 14612154

Ligand: GLS2+SLC1A1